CTRL (chymotrypsin-like)
Signalling relations curated in SPIKE. Organism: Homo sapiens.

- Interacts with: ING1 (IP) [PMID 18388957]